Organism: Citrobacter koseri ATCC BAA-895
Source: RegPrecise 3
Regulator type: RNA regulatory element
Size: 11 genes in 3 operons
Method: comparative genomics reconstruction; positions are relative to the first gene's start codon

Regulated operons:
Operon thiC-thiE-thiF-thiS-thiG-thiH
  Element: ACATCTTGTCGGAGT... at -194 (score 72)
  thiC (CKO_02992): Phosphomethylpyrimidine synthase ThiC
  thiE (CKO_02993): Thiamin-phosphate pyrophosphorylase (EC 2.5.1.3)
  thiF (CKO_02994): Sulfur carrier protein adenylyltransferase ThiF
  thiS (CKO_02995): Sulfur carrier protein ThiS
  thiG (CKO_02996): Thiazole synthase
  thiH (CKO_02997): 2-iminoacetate synthase (EC 1.3.99.n2)
Operon thiM-thiD
  Element: TCAACGACTCGGGGT... at -128 (score 68.4)
  thiM (CKO_00680): Hydroxyethylthiazole kinase (EC 2.7.1.50)
  thiD (CKO_00681): Phosphomethylpyrimidine kinase (EC 2.7.4.7)
Operon thiB-thiP-thiQ
  Element: CGTCCTCAACGGGGT... at -140 (score 61.7)
  thiB (CKO_03314): Thiamin ABC transporter, substrate-binding component
  thiP (CKO_03315): Thiamin ABC transporter, transmembrane component
  thiQ (CKO_03316): Thiamin ABC transporter, ATPase component / Thiamine transport ATP-binding protein thiQ

Regulon: TPP regulon
Biological process: Thiamine biosynthesis
Effector: Thiamine pyrophosphate
Regulator family: RF00059
Regulog: TPP - Enterobacteriales
